furfurylamine
Chlorocebus, Comparative Toxicogenomics Database, MeSH C439622

Effects on cell and tissue processes:
- furfurylamine results in decreased cell population proliferation, in Kidney, Epithelial Cells, Cell Line (PMID 25824412)
